L-lysine degradation VII

Source: MetaCyc pathway diagram

Processes:
1. H2O + O2 + lys => hydrogen peroxide + 6-amino-2-oxohexanoate + ammonium
   catalysed by: L-lysine α-oxidase (needs or is activated by FAD) (inhibited by Cu2+, Zn2+, 1,6-diaminohexane, cadaverine, Hg2+, putrescine, p-chloromercuribenzoate, 6-aminohexanoate, Co2+)
2. H2O + 1-piperideine-2-carboxylate + H+ => 6-amino-2-oxohexanoate
3. hydrogen peroxide + 6-amino-2-oxohexanoate => H2O + 5-aminopentanoate + CO2

Identifier: PWY-5311
